Deacetylases and NFKB in Redox Regulation of Cigarette Smoke induced Lung Inflammation: Implications in Pathogenesis of COPD
Deacetylases and NF-κB in Redox Regulation of Cigarette Smoke induced Lung Inflammation: Implications in Pathogenesis of COPD. Saravanan Rajendrasozhan, et al. Antioxid Redox Signal. ;10(4):799-811. PMC2758554, F3

Cigarette smoke-mediated oxidative stress activates the NF-κB pathway leading to acetylation of chromatin on pro-inflammatory genes thus increasing the accessibility of transcription factors leading to increased pro-inflammatory gene expression. Deacetylation results in DNA rewinding around histone proteins, decreasing gene transcription. CBP/p300 function as intrinsic histone acetyltransferases (HATs). Activated corticosteroid receptors recruit HDAC2 into the transcriptome complex promoting histone deacetylation, chromatin condensation and expulsion of DNA polymerases, shutting off gene expression. Cigarette smoke/oxidants inhibit HDAC2 activity (by post-translational modifications) as well as activating NF-κB, facilitating histone acetylation by the transcriptome complex even in the presence of activated glucocorticoid receptor. Theophylline, a methyl xanthine, inhibits pro-inflammatory gene expression via restoring transrepressive pathways through the activation of HDAC2. GC: Glucocorticoid; Ac: Acetylation; 4-HNE: 4-hydroxy-2-nonenol; NO2: Nitric oxide; P: Phosphate; CBP: CREB (cAMP response element binding protein)-binding protein.
